Organism: Homo sapiens

Regulation collected from pathway and interaction resources:
1. CSNK1D (Casein kinase I isoform delta) activates [this gene product] [SignaLink3; PMID 11818547, 23331499]
2. GSK3B (Glycogen synthase kinase-3 beta) activates [this gene product] [SignaLink3; PMID 10698523, 23331499]
3. Binding partners, no direction known: DVL1 [KEGG, Wang]; MAPRE1 [HPRD, MPPI; PMID 10644998]; MAPRE3 [HPRD, IntAct, MPPI; PMID 10644998]; TBL1X [KEGG, Wang]; TBL1Y [KEGG, Wang]

Intercellular roles and location: intracellular
SignaLink pathways: WNT

Target: APC2
Identifier: O95996
Protein name: Adenomatous polyposis coli protein 2